Type: small molecule
Organism: Homo sapiens

Targets:
[this small molecule] up-regulates Proliferation (phenotype) (indirect). PMID 14617280

Regulator: spermidine
Identifier: CHEBI:16610